A human disease entry

Genes
  LHCGR (luteinizing hormone/choriogonadotropin receptor)

Pathways
  Calcium signaling pathway (hsa04020)
  Prolactin signaling pathway (hsa04917)

The disease described above: Familial male-limited precocious puberty
KEGG disease H02019
Also called: Familial testotoxicosis; Gonadotropin-independent familial sexual precocity
Category: Endocrine and metabolic disease

Familial male-limited precocious puberty, also known as familial testotoxicosis is a form of isosexual precocious puberty in boys in which testosterone levels are elevated independent of changes in luteinizing hormone-releasing hormone and serum luteinizing hormone levels. Activating mutations in the human luteinizing hormone receptor (hLHR) have been described.

Parent group
  Precocious puberty

Classification
  Human diseases in ICD-11 classification > 05 Endocrine, nutritional or metabolic diseases > Endocrine diseases > Disorders of the gonadal hormone system > 5A81  Testicular dysfunction or testosterone-related disorders

Cross-references
  ICD-11: 5A81.0
  MeSH: C536961
  OMIM: 176410

References
  Laue L et al. Genetic heterogeneity of constitutively activating mutations of the human luteinizing hormone receptor in familial male-limited precocious puberty. Proc Natl Acad Sci U S A 92:1906-10 (1995) PMID:7892197
  Liu G et al. Leydig-cell tumors caused by an activating mutation of the gene encoding the luteinizing hormone receptor. N Engl J Med 341:1731-6 (1999) doi:10.1056/NEJM199912023412304
